Pathway: glycerol degradation via glycerol kinase pathway
Organism: Rhizobium meliloti (strain 1021) (Ensifer meliloti) (Sinorhizobium meliloti)

Class: Polyol metabolism

Sub-pathway: sn-glycerol 3-phosphate from glycerol
Step 1 of 1: Glycerol kinase, gene glpK (RB1135), UniProt O86033, EC 2.7.1.30
  glycerol + ATP = sn-glycerol 3-phosphate + ADP + H(+) [RHEA:21644]
  Regulation: Inhibited by fructose 1,6-bisphosphate (FBP).
  Function: Key enzyme in the regulation of glycerol uptake and metabolism. Catalyzes the phosphorylation of glycerol to yield sn-glycerol 3-phosphate.
  Evidence for the pathway: by sequence model
